Curated chemical-gene interactions, Comparative Toxicogenomics Database
Organism: Bos taurus

Interactions in context:
- the compound promotes the reaction [gamma-Aminobutyric Acid results in increased activity of GABRB1 protein] (PMID 11676023)

Compound: 3,5-xylenol (MeSH C016834)
